4-(2-(2-chloro-4-((5-cyclopropyl-3-(2,6-dichlorophenyl)-4-isoxazolyl)methoxy)phenyl)cyclopropyl)benzoic acid
Mus musculus, Comparative Toxicogenomics Database, MeSH C000598200

4-(2-(2-chloro-4-((5-cyclopropyl-3-(2,6-dichlorophenyl)-4-isoxazolyl)methoxy)phenyl)cyclopropyl)benzoic acid results in increased expression of mRNA:
- Abcb11, Abcb4, Abcg5, Fabp6, Fgf15, Lipg, Nr0b2, Scarb1 (PMID 22918042)

Interactions in context:
- NR1H4 gene mutant form inhibits the reaction [4-(2-(2-chloro-4-((5-cyclopropyl-3-(2,6-dichlorophenyl)-4-isoxazolyl)methoxy)phenyl)cyclopropyl)benzoic acid results in increased expression of ABCB11 mRNA] (PMID 22918042)
- NR1H4 gene mutant form inhibits the reaction [4-(2-(2-chloro-4-((5-cyclopropyl-3-(2,6-dichlorophenyl)-4-isoxazolyl)methoxy)phenyl)cyclopropyl)benzoic acid results in increased expression of ABCB4 mRNA] (PMID 22918042)
- NR1H4 gene mutant form inhibits the reaction [4-(2-(2-chloro-4-((5-cyclopropyl-3-(2,6-dichlorophenyl)-4-isoxazolyl)methoxy)phenyl)cyclopropyl)benzoic acid results in increased expression of ABCG5 mRNA] (PMID 22918042)
- NR1H4 gene mutant form inhibits the reaction [4-(2-(2-chloro-4-((5-cyclopropyl-3-(2,6-dichlorophenyl)-4-isoxazolyl)methoxy)phenyl)cyclopropyl)benzoic acid results in increased expression of FABP6 mRNA] (PMID 22918042)
- NR1H4 gene mutant form inhibits the reaction [4-(2-(2-chloro-4-((5-cyclopropyl-3-(2,6-dichlorophenyl)-4-isoxazolyl)methoxy)phenyl)cyclopropyl)benzoic acid results in increased expression of FGF15 mRNA] (PMID 22918042)
- NR1H4 gene mutant form inhibits the reaction [4-(2-(2-chloro-4-((5-cyclopropyl-3-(2,6-dichlorophenyl)-4-isoxazolyl)methoxy)phenyl)cyclopropyl)benzoic acid results in increased expression of LIPG mRNA] (PMID 22918042)
- NR1H4 gene mutant form inhibits the reaction [4-(2-(2-chloro-4-((5-cyclopropyl-3-(2,6-dichlorophenyl)-4-isoxazolyl)methoxy)phenyl)cyclopropyl)benzoic acid results in increased expression of NR0B2 mRNA] (PMID 22918042)
- 4-(2-(2-chloro-4-((5-cyclopropyl-3-(2,6-dichlorophenyl)-4-isoxazolyl)methoxy)phenyl)cyclopropyl)benzoic acid binds to and results in increased activity of NR1H4 protein (PMID 22918042)
- NR1H4 gene mutant form inhibits the reaction [4-(2-(2-chloro-4-((5-cyclopropyl-3-(2,6-dichlorophenyl)-4-isoxazolyl)methoxy)phenyl)cyclopropyl)benzoic acid results in increased expression of SCARB1 mRNA] (PMID 22918042)

Effects on cell and tissue processes:
- 4-(2-(2-chloro-4-((5-cyclopropyl-3-(2,6-dichlorophenyl)-4-isoxazolyl)methoxy)phenyl)cyclopropyl)benzoic acid results in increased lipid homeostasis, in Plasma (PMID 22918042)
- 4-(2-(2-chloro-4-((5-cyclopropyl-3-(2,6-dichlorophenyl)-4-isoxazolyl)methoxy)phenyl)cyclopropyl)benzoic acid results in increased lipid homeostasis, in Liver (PMID 22918042)
- [4-(2-(2-chloro-4-((5-cyclopropyl-3-(2,6-dichlorophenyl)-4-isoxazolyl)methoxy)phenyl)cyclopropyl)benzoic acid results in increased lipid homeostasis] which results in decreased abundance of Cholesterol, in Liver (PMID 22918042)
- [4-(2-(2-chloro-4-((5-cyclopropyl-3-(2,6-dichlorophenyl)-4-isoxazolyl)methoxy)phenyl)cyclopropyl)benzoic acid results in increased lipid homeostasis] which results in decreased abundance of Cholesterol, HDL, in Plasma (PMID 22918042)
- [4-(2-(2-chloro-4-((5-cyclopropyl-3-(2,6-dichlorophenyl)-4-isoxazolyl)methoxy)phenyl)cyclopropyl)benzoic acid results in increased lipid homeostasis] which results in decreased abundance of Cholesterol, LDL, in Plasma (PMID 22918042)
- [4-(2-(2-chloro-4-((5-cyclopropyl-3-(2,6-dichlorophenyl)-4-isoxazolyl)methoxy)phenyl)cyclopropyl)benzoic acid results in increased lipid homeostasis] which results in decreased abundance of Cholesterol, VLDL, in Plasma (PMID 22918042)
- [4-(2-(2-chloro-4-((5-cyclopropyl-3-(2,6-dichlorophenyl)-4-isoxazolyl)methoxy)phenyl)cyclopropyl)benzoic acid results in increased lipid homeostasis] which results in decreased abundance of Triglycerides, in Plasma (PMID 22918042)
- [4-(2-(2-chloro-4-((5-cyclopropyl-3-(2,6-dichlorophenyl)-4-isoxazolyl)methoxy)phenyl)cyclopropyl)benzoic acid results in increased lipid homeostasis] which results in decreased abundance of Triglycerides, in Liver (PMID 22918042)
- 4-(2-(2-chloro-4-((5-cyclopropyl-3-(2,6-dichlorophenyl)-4-isoxazolyl)methoxy)phenyl)cyclopropyl)benzoic acid results in increased positive regulation of cholesterol efflux, in Plasma (PMID 22918042)
- NR1H4 gene mutant form inhibits the reaction [4-(2-(2-chloro-4-((5-cyclopropyl-3-(2,6-dichlorophenyl)-4-isoxazolyl)methoxy)phenyl)cyclopropyl)benzoic acid results in increased positive regulation of cholesterol efflux], in Plasma (PMID 22918042)
- 4-(2-(2-chloro-4-((5-cyclopropyl-3-(2,6-dichlorophenyl)-4-isoxazolyl)methoxy)phenyl)cyclopropyl)benzoic acid results in decreased positive regulation of intestinal cholesterol absorption, in Plasma (PMID 22918042)
- NR1H4 gene mutant form inhibits the reaction [4-(2-(2-chloro-4-((5-cyclopropyl-3-(2,6-dichlorophenyl)-4-isoxazolyl)methoxy)phenyl)cyclopropyl)benzoic acid results in decreased positive regulation of intestinal cholesterol absorption], in Plasma (PMID 22918042)
